Thr_leader regulon
Shewanella sediminis HAW-EB3, RegPrecise 3

Biological process: Threonine biosynthesis
Regulator family: RF00506
Regulog: Thr_leader - Shewanellaceae
Regulator type: RNA regulatory element
Size: 3 genes in 1 operons
Method: comparative genomics reconstruction; positions are relative to the first gene's start codon

Regulated operons:
- thrA-thrB-thrC. Element: TACAGTTGTAACCAC... at -149 (score 41). Genes: thrA (Ssed_1175): Aspartokinase (EC 2.7.2.4) / Homoserine dehydrogenase (EC 1.1.1.3); thrB (Ssed_1176): Homoserine kinase (EC 2.7.1.39); thrC (Ssed_1177): Threonine synthase (EC 4.2.3.1).
